Current understanding of the mechanism of action of luspatercept
The use of luspatercept for thalassemia in adults. Maria Domenica Cappellini, et al. Blood Adv. 2021 Jan 12;5(1):326-333. PMC7805339, F1

Current understanding of the mechanism of action of luspatercept. The SMAD-2/3 signaling pathway is the target of activin receptor ligand trap molecules. Members of the TGF-β superfamily ligand binding lead to the multimerization of type 1 and 2 receptors. Upon the activation of the type 1 receptor, phosphorylation of SMAD-2 and SMAD-3 takes place. Luspatercept prevents the binding of the ligand, thus inhibiting this pathway and promoting late-stage erythropoiesis.

Candidate Homo sapiens genes, from OCR of the figure and alias matching: 100187907, GDF3, GDF10, GDF11, GDF1, ACTB, SMAD2, SMAD3
